STEIN_SA_PEN3-1-MUTANT_UP
Arabidopsis thaliana, PlantGSEA

Induced-SA or SA Pathway–Associated Genes That Are Hyperinduced in pen3-1 Mutants after Inoculation with Either the Arabidopsis or the Barley Powdery Mildew (Table  1 PubmedID:16473969)

Collection: Literature

Genes (17):
EDS16 EDS1 WRKY46 BG3 HR4 HCHIB PR5 AT2G43590 AT1G65690 AT4G01700 EDS5 PR4 AT4G39830 CHI BI1 PAD4 AT5G24210
